The neurotransmitter-receptor pathway in T-cell tumor immunology and cancer immunotherapy
Role of the neurotransmitter-receptor pathway in T-cell tumor immunology and cancer immunotherapy. Mingyu Fan, et al. Acta Biochim Biophys Sin (Shanghai). 2026 Jan 25;58(1). PMC12862613, F0

Serotonin signaling in the tumor microenvironment modulates T-cell functionSchematic showing serotonin (5-HT) release in the tumor microenvironment from platelets (storage/release), tumor cells (uptake or synthesis), and immune compartments. 5-HT engages distinct receptors on T cells, including 5-HT1A/1B (Gi), 5-HT2A/2B (Gq), and 5-HT7 (Gs). These pathways exert both inhibitory and activating influences on T-cell function

Candidate Homo sapiens genes, from OCR of the figure and alias matching: CHAT, STAT3, JAK2
